Ttc39b: innate immunity interactions
Curated in InnateDB. Organism: Mus musculus.

Stat4 interacts with Ttc39b (transcriptional regulation; Ttc39b dna). chromatin immunoprecipitation array, CD4-positive helper T cell, PMID 19710469